iEC042_1314: Murein Recycling
Organism: Escherichia coli 042
38 reactions and 29 genes.

1. D-alanine-D-alanine dipeptidase (ALAALAD), EC 3.4.13.22
   D-Alanyl-D-alanine + H2O → 2 D-Alanine  (cytosol)
   Genes: ddpX [EC042_1620]
   Rhea 20662, 20664; KEGG R07651; MetaNetX MNXR95675

2. Murein D,D-endopeptidase (murein3px4p) (periplasm) (MDDEP2pp)
   H2O + Two disacharide linked murein units, tripeptide crosslinked tetrapeptide (A2pm->D-ala) (middle of chain) → Two linked disacharide tetrapeptide and tripeptide murein units (uncrosslinked, middle of chain)  (periplasm)
   Genes: dacB [EC042_3473] or mepA [EC042_2569] or pbpG [EC042_2367]
   MetaNetX MNXR101435

3. Murein lytic transglycosylase (murein4p3p) (periplasm) (MLTGY2pp)
   Two linked disacharide tetrapeptide and tripeptide murein units (uncrosslinked, middle of chain) → N-Acetyl-D-glucosamine(anhydrous)N-Acetylmuramyl-tripeptide + N-Acetyl-D-glucosamine(anhydrous)N-Acetylmuramyl-tetrapeptide  (periplasm)
   Genes: mltE [EC042_1244] or EC042_2762 or mltC [EC042_3170] or slt [EC042_4889] or mltA [EC042_3012] or mltB [EC042_2894]
   MetaNetX MNXR143246

4. N-Acetyl-D-glucosamine(anhydrous)N-Acetylmuramyl-tripeptide amidase (periplasm) (AGM3PApp)
   N-Acetyl-D-glucosamine(anhydrous)N-Acetylmuramyl-tripeptide + H2O → L-alanine-D-glutamate-meso-2,6-diaminoheptanedioate + N-Acetyl-D-glucosamine(anhydrous)N-Acetylmuramic acid  (periplasm)
   Genes: amiA [EC042_2643] or amiC [EC042_3013] or amiB [EC042_4642]
   MetaNetX MNXR95543

5. Tripeptide (LalaDgluMdap) transport via ABC system (periplasm) (3PEPTabcpp)
   L-alanine-D-glutamate-meso-2,6-diaminoheptanedioate [periplasm] + ATP [cytosol] + H2O [cytosol] → L-alanine-D-glutamate-meso-2,6-diaminoheptanedioate [cytosol] + ADP [cytosol] + H+ [cytosol] + Phosphate [cytosol]
   Genes: mppA [EC042_1446] and oppB [EC042_1298] and oppC [EC042_1299] and oppD [EC042_1300] and oppF [EC042_1301]
   MetaNetX MNXR94970

6. L-alanyl-gamma-D-glutamyl-meso-diaminopimelate hydrolase (LADGMDH)
   L-alanine-D-glutamate-meso-2,6-diaminoheptanedioate + H2O → Meso-2,6-Diaminoheptanedioate + L-alanine-D-glutamate  (cytosol)
   Genes: EC042_1442
   MetaNetX MNXR101002

7. L-alanyl-gamma-glutamate epimerase (ALAGLUE), EC 5.1.1.20
   L-alanine-D-glutamate ⇌ L-alanine-L-glutamate  (cytosol)
   Genes: EC042_1441
   Rhea 28394, 28395; KEGG R10938; MetaNetX MNXR95690

8. L-alanyl-gamma-L-glutamate peptidase (LALGP), EC 3.4.13.18
   L-alanine-L-glutamate + H2O → L-Alanine + L-Glutamate  (cytosol)
   Genes: pepD [EC042_0298]
   Rhea 29336, 29337; MetaNetX MNXR101011

9. UDP-N-acetylmuramate:L-alanyl-gamma-D-glutamyl-meso-diaminopimelate ligase (UM3PL)
   L-alanine-D-glutamate-meso-2,6-diaminoheptanedioate + ATP + UDP-N-acetylmuramate → ADP + H+ + Phosphate + UDP-N-acetylmuramoyl-L-alanyl-D-gamma-glutamyl-meso-2,6-diaminopimelate  (cytosol)
   Genes: mpl [EC042_4711]
   MetaNetX MNXR143440

10. GlcNAc-anhMurNAc transport in via proton symport (periplasm) (AGMt2pp)
   N-Acetyl-D-glucosamine(anhydrous)N-Acetylmuramic acid [periplasm] + H+ [periplasm] → N-Acetyl-D-glucosamine(anhydrous)N-Acetylmuramic acid [cytosol] + H+ [cytosol]
   Genes: ampG [EC042_0471]
   MetaNetX MNXR95555

11. N-Acetyl-D-glucosamine(anhydrous)N-Acetylmuramyl beta -1,4-N-acetylglucosaminidase (AGMH)
   N-Acetyl-D-glucosamine(anhydrous)N-Acetylmuramic acid + H2O → N-Acetyl-D-glucosamine + 1,6-anhydrous-N-Acetylmuramate  (cytosol)
   Genes: nagZ [EC042_1177]
   MetaNetX MNXR95550

12. N-acetylglucosamine kinase (ACGAMK), EC 2.7.1.59
   N-Acetyl-D-glucosamine + ATP → N-Acetyl-D-glucosamine 6-phosphate + ADP + H+  (cytosol)
   Genes: nagK [EC042_1189]
   Rhea 17420, 17418; KEGG R01201; MetaNetX MNXR95249

13. 1,6-anhydrous-N-Acetylmuramate kinase (ANHMK)
   1,6-anhydrous-N-Acetylmuramate + ATP + H2O → N-acetylmuramate 6-phosphate + ADP + H+  (cytosol)
   Genes: anmK [EC042_1809]
   MetaNetX MNXR95840

14. GlcNAc-anhMurNAc tripeptide transport in via proton symport (periplasm) (AGM3Pt2pp)
   N-Acetyl-D-glucosamine(anhydrous)N-Acetylmuramyl-tripeptide [periplasm] + H+ [periplasm] → N-Acetyl-D-glucosamine(anhydrous)N-Acetylmuramyl-tripeptide [cytosol] + H+ [cytosol]
   Genes: ampG [EC042_0471]
   MetaNetX MNXR95545

15. N-Acetyl-D-glucosamine(anhydrous)N-Acetylmuramyl-tripeptide amidase (AGM3PA)
   N-Acetyl-D-glucosamine(anhydrous)N-Acetylmuramyl-tripeptide + H2O → L-alanine-D-glutamate-meso-2,6-diaminoheptanedioate + N-Acetyl-D-glucosamine(anhydrous)N-Acetylmuramic acid  (cytosol)
   Genes: ampD [EC042_0109]
   MetaNetX MNXR95543

16. N-Acetyl-D-glucosamine(anhydrous)N-Acetylmuramyl-tripeptide beta -1,4-N-acetylglucosaminidase (AGM3PH)
   N-Acetyl-D-glucosamine(anhydrous)N-Acetylmuramyl-tripeptide + H2O → N-Acetyl-D-glucosamine + 1,6-anhydrous-N-Acetylmuramyl-tripeptide  (cytosol)
   Genes: nagZ [EC042_1177]
   MetaNetX MNXR95544

17. Anhydrous-N-Acetylmuramyl-tripeptide amidase (AM3PA)
   1,6-anhydrous-N-Acetylmuramyl-tripeptide + H2O → L-alanine-D-glutamate-meso-2,6-diaminoheptanedioate + 1,6-anhydrous-N-Acetylmuramate  (cytosol)
   Genes: ampD [EC042_0109]
   MetaNetX MNXR95792

18. N-Acetyl-D-glucosamine(anhydrous)N-Acetylmuramyl-tetrapeptide amidase (periplasm) (AGM4PApp)
   N-Acetyl-D-glucosamine(anhydrous)N-Acetylmuramyl-tetrapeptide + H2O → L-alanine-D-glutamate-meso-2,6-diaminoheptanedioate-D-alanine + N-Acetyl-D-glucosamine(anhydrous)N-Acetylmuramic acid  (periplasm)
   Genes: amiA [EC042_2643] or amiC [EC042_3013] or amiB [EC042_4642]
   MetaNetX MNXR95546

19. Tetrapeptide L,D-carboxypeptidase (periplasm) (4PCPpp)
   L-alanine-D-glutamate-meso-2,6-diaminoheptanedioate-D-alanine + H2O → L-alanine-D-glutamate-meso-2,6-diaminoheptanedioate + D-Alanine  (periplasm)
   MetaNetX MNXR95049

20. Tetrapeptide (LalaDgluMdapDala) transport via ABC system (periplasm) (4PEPTabcpp)
   L-alanine-D-glutamate-meso-2,6-diaminoheptanedioate-D-alanine [periplasm] + ATP [cytosol] + H2O [cytosol] → L-alanine-D-glutamate-meso-2,6-diaminoheptanedioate-D-alanine [cytosol] + ADP [cytosol] + H+ [cytosol] + Phosphate [cytosol]
   Genes: oppA [EC042_1297] and oppB [EC042_1298] and oppC [EC042_1299] and oppD [EC042_1300] and oppF [EC042_1301]
   MetaNetX MNXR95050

21. Tetrapeptide L,D-carboxypeptidase (4PCP)
   L-alanine-D-glutamate-meso-2,6-diaminoheptanedioate-D-alanine + H2O → L-alanine-D-glutamate-meso-2,6-diaminoheptanedioate + D-Alanine  (cytosol)
   Genes: ldcA [EC042_1243]
   MetaNetX MNXR95049

22. UDP-N-acetylmuramate:L-alanyl-gamma-D-glutamyl-meso-diaminopimelate-D-alanine ligase (UM4PL)
   L-alanine-D-glutamate-meso-2,6-diaminoheptanedioate-D-alanine + ATP + UDP-N-acetylmuramate → ADP + H+ + Phosphate + UDP-N-acetylmuramoyl-L-alanyl-D-gamma-glutamyl-meso-2,6-diaminopimelate-D-alanine  (cytosol)
   Genes: mpl [EC042_4711]
   MetaNetX MNXR143441

23. UDP-N-acetylmuramoyl-L-alanyl-D-gamma-glutamyl-meso-2,6-diaminopimelate-D-alanine L,D-carboxypeptidase (UM4PCP)
   H2O + UDP-N-acetylmuramoyl-L-alanyl-D-gamma-glutamyl-meso-2,6-diaminopimelate-D-alanine → D-Alanine + UDP-N-acetylmuramoyl-L-alanyl-D-gamma-glutamyl-meso-2,6-diaminopimelate  (cytosol)
   Genes: ldcA [EC042_1243]
   MetaNetX MNXR105116

24. N-Acetyl-D-glucosamine(anhydrous)N-Acetylmuramyl-tetrapeptide L,D-carboxypeptidase (periplasmic) (AGM4PCPpp)
   N-Acetyl-D-glucosamine(anhydrous)N-Acetylmuramyl-tetrapeptide + H2O → D-Alanine + N-Acetyl-D-glucosamine(anhydrous)N-Acetylmuramyl-tripeptide  (periplasm)
   MetaNetX MNXR95547

25. GlcNAc-anhMurNAc tetrapeptide transport in via proton symport (periplasm) (AGM4Pt2pp)
   N-Acetyl-D-glucosamine(anhydrous)N-Acetylmuramyl-tetrapeptide [periplasm] + H+ [periplasm] → N-Acetyl-D-glucosamine(anhydrous)N-Acetylmuramyl-tetrapeptide [cytosol] + H+ [cytosol]
   Genes: ampG [EC042_0471]
   MetaNetX MNXR95549

26. N-Acetyl-D-glucosamine(anhydrous)N-Acetylmuramyl-tetrapeptide amidase (AGM4PA)
   N-Acetyl-D-glucosamine(anhydrous)N-Acetylmuramyl-tetrapeptide + H2O → L-alanine-D-glutamate-meso-2,6-diaminoheptanedioate-D-alanine + N-Acetyl-D-glucosamine(anhydrous)N-Acetylmuramic acid  (cytosol)
   Genes: ampD [EC042_0109]
   MetaNetX MNXR95546

27. N-Acetyl-D-glucosamine(anhydrous)N-Acetylmuramyl-tetrapeptide L,D-carboxypeptidase (AGM4PCP)
   N-Acetyl-D-glucosamine(anhydrous)N-Acetylmuramyl-tetrapeptide + H2O → D-Alanine + N-Acetyl-D-glucosamine(anhydrous)N-Acetylmuramyl-tripeptide  (cytosol)
   Genes: ldcA [EC042_1243]
   MetaNetX MNXR95547

28. N-Acetyl-D-glucosamine(anhydrous)N-Acetylmuramyl-tetrapeptide beta -1,4-N-acetylglucosaminidase (AGM4PH)
   N-Acetyl-D-glucosamine(anhydrous)N-Acetylmuramyl-tetrapeptide + H2O → N-Acetyl-D-glucosamine + 1,6-anhydrous-N-Acetylmuramyl-tetrapeptide  (cytosol)
   Genes: nagZ [EC042_1177]
   MetaNetX MNXR95548

29. Anhydrous-N-Acetylmuramyl-tetrapeptide amidase (AM4PA)
   1,6-anhydrous-N-Acetylmuramyl-tetrapeptide + H2O → L-alanine-D-glutamate-meso-2,6-diaminoheptanedioate-D-alanine + 1,6-anhydrous-N-Acetylmuramate  (cytosol)
   Genes: ampD [EC042_0109]
   MetaNetX MNXR95793

30. Anhydrous-N-Acetylmuramyl-tetrapeptide L,D-carboxypeptidase (AM4PCP)
   1,6-anhydrous-N-Acetylmuramyl-tetrapeptide + H2O → D-Alanine + 1,6-anhydrous-N-Acetylmuramyl-tripeptide  (cytosol)
   Genes: ldcA [EC042_1243]
   MetaNetX MNXR95794

31. Murein D,D-endopeptidase (murein5px4p) (periplasm) (MDDEP3pp)
   H2O + Two disacharide linked murein units, pentapeptide crosslinked tetrapeptide (A2pm->D-ala) (middle of chain) → Two linked disacharide pentapeptide and tetrapeptide murein units (uncrosslinked, middle of chain)  (periplasm)
   Genes: dacB [EC042_3473] or mepA [EC042_2569] or pbpG [EC042_2367]
   MetaNetX MNXR101436

32. Murein D,D-endopeptidase (murein4px4px4p) (periplasm) (MDDEP4pp)
   H2O + Three disacharide linked murein units (tetrapeptide crosslinked tetrapeptide (A2pm->D-ala) & tetrapeptide corsslinked tetrapeptide (A2pm->D-ala)) (middle of chain) → Three disacharide linked murein units (tetrapeptide crosslinked tetrapeptide (A2pm->D-ala), one uncrosslinked tetrapaptide) (middle of chain)  (periplasm)
   Genes: dacB [EC042_3473] or mepA [EC042_2569] or pbpG [EC042_2367]
   MetaNetX MNXR143211

33. Murein lytic transglycosylase (murein4px4p4p) (periplasm) (MLTGY4pp)
   Three disacharide linked murein units (tetrapeptide crosslinked tetrapeptide (A2pm->D-ala), one uncrosslinked tetrapaptide) (middle of chain) → N-Acetyl-D-glucosamine(anhydrous)N-Acetylmuramyl-tetrapeptide + Two disacharide linked murein units, tetrapeptide corsslinked tetrapeptide (A2pm->D-ala) (middle of chain)  (periplasm)
   Genes: mltB [EC042_2894] or mltE [EC042_1244] or mltC [EC042_3170] or EC042_2762 or slt [EC042_4889] or mltA [EC042_3012]
   MetaNetX MNXR143248

34. Murein D,D-endopeptidase (murein4px4p) (periplasm) (MDDEP1pp)
   H2O + Two disacharide linked murein units, tetrapeptide corsslinked tetrapeptide (A2pm->D-ala) (middle of chain) → Two linked disacharide tetrapeptide murein units (uncrosslinked, middle of chain)  (periplasm)
   Genes: dacB [EC042_3473] or mepA [EC042_2569] or pbpG [EC042_2367]
   MetaNetX MNXR143210

35. Murein lytic transglycosylase (murein4p4p) (periplasm) (MLTGY1pp)
   Two linked disacharide tetrapeptide murein units (uncrosslinked, middle of chain) → 2 N-Acetyl-D-glucosamine(anhydrous)N-Acetylmuramyl-tetrapeptide  (periplasm)
   Genes: EC042_2762 or mltC [EC042_3170] or slt [EC042_4889] or mltA [EC042_3012] or mltB [EC042_2894] or mltE [EC042_1244]
   MetaNetX MNXR143245

36. Murein L,D-endopeptidase (murein3px3p) (periplasm) (MLDEP1pp)
   H2O + Two disacharide linked murein units, tripeptide crosslinked tripeptide (A2pm->A2pm) (middle of chain) → Two linked disacharide tripeptide murein units (uncrosslinked, middle of chain)  (periplasm)
   MetaNetX MNXR143242

37. Murein lytic transglycosylase (murein3p3p) (periplasm) (MLTGY3pp)
   Two linked disacharide tripeptide murein units (uncrosslinked, middle of chain) → 2 N-Acetyl-D-glucosamine(anhydrous)N-Acetylmuramyl-tripeptide  (periplasm)
   Genes: mltE [EC042_1244] or mltC [EC042_3170] or EC042_2762 or slt [EC042_4889] or mltA [EC042_3012] or mltB [EC042_2894]
   MetaNetX MNXR143247

38. Murein L,D-endopeptidase (murein5px3p) (periplasm) (MLDEP2pp)
   H2O + Two disacharide linked murein units, pentapeptide corsslinked tripeptide (A2pm->A2pm) (middle of chain) → Two linked disacharide pentapeptide and tripeptide murein units (uncrosslinked, middle of chain)  (periplasm)
   MetaNetX MNXR143243